Reaction: L-homoserine [side 1] + L-glutamine [side 2] = L-homoserine [side 2] + L-glutamine [side 1]
Mass and charge balanced. Transport between compartments.
Compounds:
- L-homoserine (MNXM353; chebi:57476), C4H9NO3, charge 0, SMILES [NH3+][C@@H](CCO)C(=O)[O-]
- L-glutamine (MNXM37; chebi:58359), C5H10N2O3, charge 0, SMILES NC(=O)CC[C@H]([NH3+])C(=O)[O-]

The same reaction in each source database:
- BiGG: L-Glutamine [cytosol] + L-Homoserine [extracellular] = L-Homoserine [cytosol] + L-Glutamine [extracellular]
- VMH: L-glutamine [extracellular] + L-homoserine [cytosol] => L-glutamine [cytosol] + L-homoserine [extracellular]

Names: Amino Acid-Polyamine-Organocation (APC)
EC numbers: 2.A.3.8.1
Source identifiers: BiGG r1583, VMH r1583
MetaNetX MNXR105537
